Pathway figure: Inhibition of JNK/STAT3/NF-KB pathway-mediated migration and clonal formation of lung adenocarcinoma A549 cells by daphnetin
Paper: Inhibition of JNK/STAT3/NF-KB pathway-mediated migration and clonal formation of lung adenocarcinoma A549 cells by daphnetin. Zhe Lv, et al. Cell Adh Migr. 2024 Oct 29;18(1). PMC11540088, F8
Automatic matches of the figure's words to Homo sapiens gene names (unchecked): RELA, SYT1, GORASP1, WNK1, CDH13, SCYL1, NFKB1, RELB, REL, NFKB2, STAT3, MAPK1, MAPK3, MAPK11, MAPK12, MAPK13, MAPK14, MAPK8, MAPK9, MAPK10, CRK, AIMP2, GRAP2, AHSA1, POLDIP2

Caption: Daphnetin inhibits the MAPK/STAT3/NF-κB pathway mediated by A549 cell proliferation, migration and invasion signaling pathway
